Pentose and Glucuronate Interconversions in Mus musculus
Subsystem of iMM1415, a genome-scale metabolic model of Mus musculus. It holds 12 reactions and 5 genes.

1. Arabinose reductase, EC 1.1.1.21, 1.1.1.2
   L-Arabinose + H+ + NADPH => L Arabinitol C5H12O5 + NADP+  (cytosol)
   Genes: Akr1a1 or Akr7a5 or Akr1a1 or Akr1b1

2. L-arabinitol 4-dehydrogenase, EC 1.1.1.12
   L Arabinitol C5H12O5 + NAD+ <=> H+ + NADH + L-Xylulose  (cytosol)

3. Dehydro-L-gulonate decarboxylase, EC 4.1.1.34
   3-Dehydro-L-gulonate + H+ <=> CO2 + L-Xylulose  (cytosol)

4. Xylulose reductase, EC 1.1.1.10
   H+ + NADPH + L-Xylulose <=> NADP+ + Xylitol C5H12O5  (cytosol)
   Genes: Dcxr

5. Xylitol dehydrogenase  D xyulose forming, EC 1.1.1.14, 1.1.1.9
   NAD+ + Xylitol C5H12O5 <=> H+ + NADH + D-Xylulose  (cytosol)

6. Xylulokinase, EC 2.7.1.17
   ATP C10H12N5O13P3 + D-Xylulose => ADP C10H12N5O10P2 + H+ + D-Xylulose 5-phosphate  (cytosol)
   Genes: Xylb

7. L-gulonate 3-dehydrogenase, EC 1.1.1.45
   L-gulonate + NAD+ <=> 3-Dehydro-L-gulonate + H+ + NADH  (cytosol)

8. Gulonate dehydrogenase, endoplasmic reticulum, EC 1.1.1.19, 1.1.1.2
   D-Glucuronate + H+ + NADPH <=> L-gulonate + NADP+  (endoplasmic reticulum)

9. D-ribulokinase (D-ribulose), EC 2.7.1.16, 2.7.1.47
   ATP C10H12N5O13P3 + D-Ribulose => ADP C10H12N5O10P2 + H+ + D-Ribulose 5-phosphate  (cytosol)

10. UDPglucuronate uridine-monophosphohydrolase
   H2O + UDP-D-glucuronate => D-Glucuronate 1-phosphate + 2 H+ + UMP C9H11N2O9P  (cytosol)

11. Glucuronate 1-phosphate phosphatase
   D-Glucuronate 1-phosphate + H2O => D-Glucuronate + Phosphate  (cytosol)

12. UDP-glucuronate glucuronohydrolase, EC 2.4.1.17
   H2O + UDP-D-glucuronate => D-Glucuronate + H+ + UDP C9H11N2O12P2  (cytosol)